Relations of Homo sapiens BLVRB in Recon X, through Pathway Commons
These relations were computed from reaction records, so a cited paper may support only one of the underlying steps.

BLVRB catalyses a step that follows the step catalysed by HMOX1 [PMID 7656592, 8117274, 9380736, 10620517, 12456881, 16356137 and 3 more]; HMOX2 [PMID 7656592, 8117274, 9380736, 10620517, 12456881, 16356137 and 3 more].
BLVRB catalyses a step that precedes the step catalysed by SLCO1B1 [PMID 7656592, 8117274, 9334206, 10358072, 12456881, 12507753].
BLVRB controls consumption of biliverdin(2-) [PMID 7656592, 8117274, 10620517, 12456881, 22823425, 25726384].
BLVRB controls production of bilirubin(2-) [PMID 7656592, 8117274, 10620517, 12456881, 22823425, 25726384].